APOA5 (Homo sapiens): relations recorded in Comparative Toxicogenomics Database
This database curates links between chemicals and genes. Its gene-to-gene pairs are inferred by rule, often only because both genes are linked to the same chemical, so the cited papers may not show a direct effect.

APOA5 catalyses a step that precedes the step catalysed by AGT [PMID 16003179, 24097064]; LPL [PMID 15910848, 24097064]; PPARD [PMID 24097064, 29289645].
APOA5 changes the state of GHRL [PMID 15998659, 24097064]; PPY [PMID 15998659, 24097064]; PYY [PMID 15998659, 24097064].
APOA5 controls production of triglyceride [PMID 24097064].
APOA5 has its expression controlled by PPARA [PMID 19710929].
APOA5 is affected by 17beta-estradiol [PMID 20106945, 32145629]; 2,3,7,8-tetrachlorodibenzodioxine [PMID 22298810]; CGP 52608 [PMID 28238834]; GW 4064 [PMID 30611723]; GW 7647 [PMID 30611723]; N-Nitrosopyrrolidine [PMID 32234424]; O-methyleugenol [PMID 32234424]; aflatoxin B1 [PMID 20106945, 21641981, 27153756]; benzo[a]pyrene [PMID 19770486, 20106945, 22316170, 26238291, 27901495, 32234424]; beta-naphthoflavone [PMID 19737606]; bisphenol A [PMID 30903817, 31601247]; copper(II) sulfate [PMID 19549813]; cyclosporin A [PMID 20106945, 25562108]; dicrotophos [PMID 28302478]; farnesol [PMID 30611723]; hydrogen peroxide [PMID 23410634]; menadione [PMID 23410634]; oleic acid [PMID 30611723]; perfluoroheptanoic acid [PMID 23567314]; perfluorohexanesulfonic acid [PMID 23567314]; perfluorohexanoic acid [PMID 23567314]; perfluorononanoic acid [PMID 23567314]; perfluorooctanoic acid [PMID 23567314]; pirinixic acid [PMID 19710929]; quercetin [PMID 21632981].
APOA5 is affected by sodium arsenite [PMID 29301061]; tert-butyl hydroperoxide [PMID 23410634]; urethane [PMID 28818685]; valproic acid [PMID 29501571].
APOA5 is in a complex with RORA.